Ortholog: small nucleolar RNA SNOR131/132/133
KEGG ortholog K28501
Symbol: SNOR131_132_133

## Functional classification
* KEGG Orthology (KO) > Brite Hierarchies > Protein families: genetic information processing > Ribosome biogenesis
* KEGG Orthology (KO) > Brite Hierarchies > RNA family > Non-coding RNAs
* Ribosome biogenesis > Related small nucleolar RNAs > Box C/D snoRNAs > SnoRNAs act as guides for 2'-O-ribose methylation
* Non-coding RNAs > Small nucleolar RNA

## Genes in model organisms
* Arabidopsis thaliana (thale cress): AT3G02435, AT3G02445, AT5G01195

## References
* Chen HM and Wu SH. Mining small RNA sequencing data: a new approach to identify small nucleolar RNAs in Arabidopsis. Nucleic Acids Res 37:e69 (2009) PMID:19357091
